Pathway figure: Inflammatory responses and inflammation-associated diseases in organs
Paper: Inflammatory responses and inflammation-associated diseases in organs. Linlin Chen, et al. Oncotarget. 2018 Jan 23;9(6):7204-7218. PMC5805548, Figure 2
Text mining of the figure suggests these Homo sapiens genes: IL1B, TLR4, IL1A, TNF, RELA, TLR10, TLR7, TLR5, CHUK, TLR6, TLR2, TLR8, TLR3, IKBKG, IKBKB, TLR1, TLR9

Caption: This pathway is triggered by TLRs and inflammatory cytokines, such as TNF and IL-1, leading to activation of RelA/p50 complexes that regulate expression of inflammatory cytokines. NF-κB signaling requires IKK subunits. which regulate pathway activation through IκB phosphorylation.
